MNXR200725: reaction in the MetaNetX namespace

Reaction: an organosulfur compound [side 1] = an organosulfur compound [side 2]
Mass and charge balanced. Transport between compartments.

The same reaction in each source database:
- MetaCyc TRANS-RXN0-604: an organosulfur compound [inside] <=> an organosulfur compound [outside]
